Relations of Homo sapiens AMBN in Comparative Toxicogenomics Database, through Pathway Commons

AMBN is affected by Zinc deficiency [PMID 18356318]; acrylamide [PMID 32763439]; benzo[a]pyrene [PMID 27901495]; ethylparaben [PMID 37690743]; iron dichloride [PMID 35984750]; valproic acid [PMID 25979313].